A drug group

Class:
  Metabolizing enzyme substrate
  DG01633  CYP3A/CYP3A4 substrate

The drug group described above: CYP3A4 substrate
KEGG drug group DG02913

Members:
  Dexamethasone
  D00292  Dexamethasone (JP19/USP/INN)  <JP/US>
  D00975  Dexamethasone sodium phosphate (JAN/USP)  <JP/US>
  D01510  Dexamethasone metasulfobenzoate sodium (JAN)  <JP>
  D01615  Dexamethasone palmitate (JAN)  <JP>
  D01632  Dexamethasone dipropionate (USAN); Dexamethasone propionate (JAN)  <JP>
  D01948  Dexamethasone valerate (JAN)  <JP>
  D02174  Dexamethasone acetate (JAN/USP)
  D02591  Dexamethasone acefurate (USAN/INN)
  D02592  Dexamethasone beloxil (USAN)
  D07073  Dexamethasone cipecilate (JAN/INN)  <JP>
  D07796  Dexamethasone 21-acetate
  D07797  Dexamethasone isonicotinate
  D07798  Dexamethasone sodium hemisulfate
  D07799  Dexamethasone 21-tebutate
  D07800  Dexamethasone 21-valerate
  D07801  Dexamethasone phenylpropionate
  D07802  Dexamethasone phosphate
  D01131  Lafutidine (JP19/INN)  <JP>
  Omeprazole
  D00455  Omeprazole (JP19/USP/INN)  <JP/US>
  D01207  Omeprazole sodium (USAN)
  D05261  Omeprazole sodium injection (JAN)  <JP>
  D05259  Omeprazole magnesium (USP)  <US>
  Pantoprazole
  D05353  Pantoprazole (USAN/INN)
  D02593  Pantoprazole sodium (USP); Pantoprazole sodium hydrate (JAN)  <US>
  D00355  Lansoprazole (JP19/USP/INN)  <JP/US>
  Rabeprazole
  D08463  Rabeprazole (INN)
  D00724  Rabeprazole sodium (JP19/USP)  <JP/US>
  Esomeprazole
  D07917  Esomeprazole (INN)
  D01984  Esomeprazole magnesium (USP); Esomeprazole magnesium hydrate (JP19)  <JP/US>
  D04056  Esomeprazole sodium (USAN)  <US>
  D09339  Esomeprazole potassium (USAN)
  D10120  Esomeprazole strontium (USAN)  <US>
  D11114  Esomeprazole magnesium dihydrate  <US>
  Dexlansoprazole
  D08903  Dexlansoprazole (INN/USAN)  <US>
  D12816  Dexlansoprazole sesquihydrate  <US>
  Vonoprazan
  D11784  Vonoprazan (USAN/INN)
  D10466  Vonoprazan fumarate (JAN/USAN)  <JP/US>
  D09742  Lansoprazole, amoxicillin hydrate and metronidazole
  D10246  Omeprazole, clarithromycin and amoxicillin
  D08774  Amoxicillin hydrate, clarithromycin and lansoprazole  <US>
  D10519  Rabeprazole, amoxicillin and clarithromycin
  D10520  Rabeprazole, amoxicillin and metronidazole
  D10775  Vonoprazan, amoxicillin and clarithromycin  <JP>
  D10774  Vonoprazan, amoxicillin and metronidazole  <JP>
  D01121  Rebamipide (JP19/INN)  <JP>
  Alosetron
  D07129  Alosetron (INN)
  D02829  Alosetron hydrochloride (USAN)  <US>
  Domperidone
  D01745  Domperidone (JP19/USAN/INN)  <JP>
  D07868  Domperidone maleate
  Mosapride
  D01994  Mosapride citrate hydrate (JP19)  <JP>
  D08236  Mosapride (INN)
  Ondansetron
  D00456  Ondansetron (JAN/USP/INN)  <US>
  D00678  Ondansetron hydrochloride hydrate (JAN/USP)  <JP/US>
  Granisetron
  D04370  Granisetron (JAN/USAN/INN)  <US>
  D00677  Granisetron hydrochloride (JAN/USP)  <JP/US>
  Palonosetron
  D07175  Palonosetron (INN)
  D05343  Palonosetron hydrochloride (JAN/USP)  <JP/US>
  D10572  Fosnetupitant and palonosetron hydrochloride  <US>
  Aprepitant
  D02968  Aprepitant (JAN/USP/INN)  <JP/US>
  D10895  Fosaprepitant (INN)
  D06597  Fosaprepitant dimeglumine (USAN); Fosaprepitant meglumine (JAN)  <JP/US>
  Rolapitant
  D10742  Rolapitant (USAN/INN)
  D08988  Rolapitant hydrochloride (USAN)  <US>
  Naldemedine
  D10188  Naldemedine (USAN/INN)
  D10478  Naldemedine tosylate (JAN/USAN)  <JP/US>
  Tenapanor
  D11652  Tenapanor (USAN/INN)
  D11653  Tenapanor hydrochloride (JAN/USAN)  <JP/US>
  D02554  Rifaximin (JAN/USAN/INN)  <JP/US>
  Loperamide
  D08144  Loperamide (INN)
  D00729  Loperamide hydrochloride (JAN/USP)  <JP/US>
  D07113  Loperamide oxide (INN)
  D00246  Budesonide (JP19/USP/INN)  <JP/US>
  D00689  Beclomethasone dipropionate (USP); Beclometasone dipropionate (JP19)  <JP/US>
  D11572  Beclomethasone dipropionate monohydrate
  Fenfluramine
  D07945  Fenfluramine (INN)
  D04148  Fenfluramine hydrochloride (JAN/USAN)  <JP/US>
  D11710  Phentermine and topiramate  <US>
  D00336  Glyburide (USP); Glibenclamide (JP19/INN)  <JP/US>
  D10263  Metformin hydrochloride and saxagliptin hydrochloride  <US>
  Saxagliptin
  D08996  Saxagliptin (USAN/INN)
  D09753  Saxagliptin hydrate (JAN)  <JP/US>
  D10262  Saxagliptin hydrochloride  <US>
  Teneligliptin
  D08616  Teneligliptin (INN)
  D09756  Teneligliptin hydrobromide hydrate (JAN)  <JP>
  D11968  Teneligliptin hydrobromide (JAN)
  D10669  Sotagliflozin (USAN/INN)  <US>
  D00594  Repaglinide (JAN/USP/INN)  <JP/US>
  Eliglustat
  D09893  Eliglustat (USAN/INN)
  D09894  Eliglustat tartrate (JAN/USAN)  <JP/US>
  Clopidogrel
  D07729  Clopidogrel (USP/INN)
  D00769  Clopidogrel bisulfate (USP); Clopidogrel sulfate (JP19); Clopidogrel sulfate tablets (JP19)  <JP/US>
  D10823  Clopidogrel hydrochloride
  D10824  Clopidogrel besilate
  D01896  Cilostazol (JP19/USP/INN)  <JP/US>
  Vorapaxar
  D09765  Vorapaxar (USAN/INN)
  D09766  Vorapaxar sulfate (JAN/USAN)
  D09994  Selexipag (JAN/USAN/INN)  <JP/US>
  D10513  Clopidogrel sulfate and aspirin  <JP>
  D10527  Acetylsalicylic acid and lansoprazole  <JP>
  Argatroban
  C04931  Argatroban
  D00181  Argatroban (USP); Argatroban hydrate (JP19)  <JP/US>
  D07086  Rivaroxaban (JAN/USAN/INN)  <JP/US>
  D03213  Apixaban (JAN/USAN/INN)  <JP/US>
  Avatrombopag
  D10306  Avatrombopag (USAN/INN)
  D10307  Avatrombopag maleate (JAN/USAN)  <JP/US>
  Fostamatinib
  D09347  Fostamatinib (USAN)
  D09348  Fostamatinib disodium (USAN); Fostamatinib sodium hydrate (JAN)  <JP/US>
  D12396  Sebetralstat (JAN/USAN/INN)  <JP/US>
  D11330  Voxelotor (USAN)  <US>
  Quinidine
  D08458  Quinidine (BAN)
  D00642  Quinidine gluconate (USP)  <US>
  D00643  Quinidine polygalacturonate
  D02272  Quinidine sulfate (USP); Quinidine sulfate hydrate (JP19)  <JP/US>
  D08459  Quinidine phenylethylbarbiturate
  Disopyramide
  D00303  Disopyramide (JP19/USAN/INN)  <JP>
  D00637  Disopyramide phosphate (JAN/USP)  <JP/US>
  Lidocaine
  D00358  Lidocaine (JP19/USP/INN)  <JP/US>
  D02086  Lidocaine hydrochloride (JAN/USP)  <JP/US>
  D08127  Lidocaine hydrochloride monohydrate  <JP/US>
  Propafenone
  D08435  Propafenone (INN)
  D00640  Propafenone hydrochloride (JP19/USP)  <JP/US>
  Amiodarone
  D02910  Amiodarone (USAN/INN)
  D00636  Amiodarone hydrochloride (JP19/USP)  <JP/US>
  Cibenzoline
  D03492  Cifenline (USAN); Cibenzoline (INN)
  D01455  Cifenline succinate (USAN); Cibenzoline succinate (JP19)  <JP>
  Ivabradine
  D07165  Ivabradine (USAN/INN)
  D08095  Ivabradine hydrochloride (JAN/USAN)  <JP/US>
  D12265  Mavacamten (JAN/USAN/INN)  <JP/US>
  Guanfacine
  D08031  Guanfacine (INN)
  D00606  Guanfacine hydrochloride (JAN/USP)  <JP/US>
  D12789  Baxdrostat (JAN/USAN/INN)  <US>
  Bosentan
  D07538  Bosentan (INN)
  D01227  Bosentan (USAN); Bosentan hydrate (JAN)  <JP/US>
  D10135  Macitentan (JAN/USAN)  <JP/US>
  D01115  Eplerenone (JP19/USAN/INN)  <JP/US>
  D10633  Finerenone (JAN/USAN/INN)  <JP/US>
  D01213  Tolvaptan (JP19/USAN/INN)  <JP/US>
  Diltiazem
  D07845  Diltiazem (INN)
  D00616  Diltiazem hydrochloride (JP19/USP)  <JP/US>
  D03830  Diltiazem malate (USAN)
  Carvedilol
  D00255  Carvedilol (JP19/USP/INN)  <JP/US>
  D03415  Carvedilol phosphate (USAN); Carvedilol phosphate hydrate (JAN)  <US>
  Amlodipine
  D07450  Amlodipine (USP/INN)
  D00615  Amlodipine besylate (USP); Amlodipine besilate (JP19)  <JP/US>
  D02914  Amlodipine maleate (USAN)
  D11881  Amlodipine benzoate  <US>
  D00319  Felodipine (JP19/USP/INN)  <JP/US>
  Nicardipine
  D08270  Nicardipine (INN)
  D00617  Nicardipine hydrochloride (JP19/USAN)  <JP/US>
  D00437  Nifedipine (JP19/USP/INN)  <JP/US>
  D00438  Nimodipine (USP/INN)  <US>
  D00618  Nisoldipine (JAN/USAN/INN)  <US>
  D00629  Nitrendipine (JP19/USAN/INN)  <JP>
  D01908  Nilvadipine (JP19/USAN/INN)  <JP>
  Manidipine
  D08155  Manidipine (INN)
  D01553  Manidipine hydrochloride (JP19)  <JP>
  Barnidipine
  D07494  Barnidipine (INN)
  D01104  Barnidipine hydrochloride (JAN)  <JP>
  D01173  Cilnidipine (JP19/INN)  <JP>
  Benidipine
  D07509  Benidipine (INN)
  D02045  Benidipine hydrochloride (JP19)  <JP>
  Verapamil
  D02356  Verapamil (USAN/INN)
  D00619  Verapamil hydrochloride (JP19/USP)  <JP/US>
  D10932  Etripamil (USAN/INN)  <US>
  Bepridil
  D07520  Bepridil (INN)
  D00631  Bepridil hydrochloride (USAN); Bepridil hydrochloride hydrate (JAN)  <JP>
  D09745  Valsartan and amlodipine besilate  <JP/US>
  D09743  Telmisartan and amlodipine besilate (JP19)  <JP/US>
  D10243  Irbesartan and amlodipine besilate (JP19)  <JP>
  D07569  Candesartan cilexetil and anmlodipine besylate (JP19)  <JP>
  D10805  Telmisartan, amlodipine and hydrochlorothiazide  <JP>
  Aliskiren
  D03208  Aliskiren (USAN/INN)
  D06412  Aliskiren fumarate (JAN/USAN)  <JP/US>
  D00434  Simvastatin (JP19/USP/INN)  <JP/US>
  D00359  Lovastatin (USP/INN)  <US>
  Fluvastatin
  D07983  Fluvastatin (INN)
  D00892  Fluvastatin sodium (JAN/USP)  <JP/US>
  Atorvastatin
  D07474  Atorvastatin (INN)
  D00887  Atorvastatin calcium anhydorous
  D02258  Atorvastatin calcium (USP); Atorvastatin calcium hydrate (JP19)  <JP/US>
  D11095  Atorvastatin calcium propylene glycol solvate  <US>
  Cerivastatin
  D07661  Cerivastatin (INN)
  D00889  Cerivastatin sodium (JAN/USAN)
  Lomitapide
  D09637  Lomitapide (USAN/INN)
  D09638  Lomitapide mesylate (USAN); Lomitapide mesilate (JAN)  <JP/US>
  D10385  Ezetimibe and atorvastatin  <JP>
  D08488  Amlodipine besilate and atorvastatin calcium  <JP/US>
  D00351  Ketoconazole (JP19/USP)  <JP/US>
  Terbinafine
  D02375  Terbinafine (USAN/INN)
  D02219  Terbinafine hydrochloride (JP19/USP)  <JP/US>
  D05744  Roflumilast (JAN/USAN/INN)  <US>
  D09544  Ozenoxacin (JAN/USAN/INN)  <JP>
  Methylprednisolone
  D00407  Methylprednisolone (JP19/USP/INN)  <JP/US>
  D00751  Methylprednisolone sodium succinate (JAN/USP)  <JP/US>
  D00979  Methylprednisolone acetate (JAN/USP)  <JP/US>
  D05000  Methylprednisolone hemisuccinate (USP); Methylprednisolone succinate (JP19)
  D05001  Methylprednisolone sodium phosphate (USAN)
  D05002  Methylprednisolone suleptanate (USAN/INN)
  D07203  Methylprednisolone aceponate (INN)
  Mometasone
  D08227  Mometasone (INN)
  D00690  Mometasone furoate (JAN/USP)  <JP/US>
  D03325  Mometasone furoate hydrate (JAN)  <JP/US>
  Fluticasone
  D07981  Fluticasone (INN)
  D01708  Fluticasone propionate (JAN/USP)  <JP/US>
  D06315  Fluticasone furoate (JAN/USAN/INN)  <JP/US>
  D00592  Dapsone (USP); Diaphenylsulfone (JAN)  <JP/US>
  D10989  Sofpironium bromide (JAN/USAN/INN)  <JP/US>
  Tacrolimus
  D08556  Tacrolimus (INN)
  D00107  Tacrolimus (USP/INN); Tacrolimus hydrate (JP19)  <JP/US>
  Ruxolitinib
  D09959  Ruxolitinib (USAN/INN)
  D09960  Ruxolitinib phosphate (JAN/USAN)  <JP/US>
  D11046  Delgocitinib (JAN/USAN/INN)  <JP/US>
  D00321  Finasteride (JAN/USP/INN)  <JP/US>
  D00804  Ivermectin (JAN/USP/INN)  <JP/US>
  Caffeine
  D00528  Caffeine (USP); Anhydrous caffeine (JP19)  <JP>
  D01453  Caffeine hydrate (JP19)  <JP>
  D07603  Caffeine citrate (USP)  <US>
  Methylergometrine
  D08207  Methylergometrine (INN)
  D00680  Methylergonovine maleate (USP); Methylergometrine maleate (JP19)  <JP/US>
  Ergometrine
  D07905  Ergometrine (INN)
  D01163  Ergonovine maleate (USP); Ergometrine maleate (JP19)
  Bromocriptine
  D03165  Bromocriptine (USAN/INN)
  D00780  Bromocriptine mesylate (USP); Bromocriptine mesilate (JP19)  <JP/US>
  D00987  Cabergoline (JP19/USP/INN)  <JP/US>
  D02577  Flibanserin (USAN/INN)  <US>
  D12123  Elinzanetant (USAN/INN)  <US>
  D04483  Ethinylestradiol and norethisterone  <JP/US>
  D04463  Norgestrel and ethinylestradiol tablets (JP19)  <JP/US>
  D04482  Ethinylestradiol and levonorgestrel  <JP/US>
  D04484  Desogestrel and ethinylestradiol  <JP/US>
  D09741  Drospirenone and ethinylestradiol  <JP/US>
  D03917  Drospirenone (JAN/USP/INN)  <JP/US>
  Ethinylestradiol
  D00554  Ethinyl estradiol (USP); Ethinylestradiol (JP19/INN)  <JP>
  D07928  Ethinylestradiol propanesulfonate
  Estradiol
  D00105  Estradiol (JAN/USP/INN)  <JP/US>
  D01413  Estradiol valerate (JAN/USP/INN)  <JP/US>
  D01617  Estradiol dipropionate (JAN)
  D01953  Estradiol benzoate (JP19/USP)
  D04061  Estradiol acetate (USAN)  <US>
  D04063  Estradiol cypionate (USP)  <US>
  D04064  Estradiol enanthate (USAN)
  D04065  Estradiol undecylate (USAN/INN)
  D07918  Estradiol hemihydrate  <US>
  D07919  Estradiol 17 beta-hemisuccinate
  Estrone
  D00067  Estrone (JAN/USP/INN)
  D00312  Estrone sodium sulfate
  D00948  Estropipate (USP)
  Conjugated estrogen
  D04070  Estrogens, conjugated (JAN/USP)  <JP/US>
  D05987  Synthetic conjugated estrogens, B (USAN)
  D00066  Progesterone (JP19/USP/INN)  <JP/US>
  D01217  Dydrogesterone (JP19/USP/INN)  <JP>
  D03799  Dienogest (JAN/USAN/INN)  <JP>
  D09188  Estradiol and norethindrone  <JP/US>
  D09187  Estradiol and levonorgestrel  <JP/US>
  D00585  Mifepristone (JAN/USAN/INN)  <US>
  Oxybutynin
  D00465  Oxybutynin (USAN/INN)  <US>
  D00722  Oxybutynin chloride (USP); Oxybutynin hydrochloride (JP19)  <JP/US>
  Propiverine
  D08441  Propiverine (INN)
  D01007  Propiverine hydrochloride (JP19)  <JP>
  Tolterodine
  D00646  Tolterodine (USAN/INN)
  D01148  Tolterodine tartrate (JAN/USP)  <US>
  Solifenacin
  D08522  Solifenacin (INN)
  D01269  Solifenacin succinate (JAN/USAN/INN)  <JP/US>
  Darifenacin
  D03654  Darifenacin (USAN/INN)
  D01699  Darifenacin hydrobromide (JAN/USAN)  <US>
  Fesoterodine
  D07226  Fesoterodine (INN)
  D08923  Fesoterodine fumarate (JAN/USAN)  <JP/US>
  D09535  Mirabegron (JAN/USAN/INN)  <JP/US>
  D06273  Imidafenacin (JAN/INN)  <JP>
  D10433  Vibegron (JAN/USAN/INN)  <JP/US>
  Sildenafil
  D08514  Sildenafil (INN)
  D02229  Sildenafil citrate (JAN/USP)  <JP/US>
  D02008  Tadalafil (JAN/USP/INN)  <JP/US>
  Vardenafil
  D08668  Vardenafil (USAN/INN)
  D02731  Vardenafil dihydrochoride (USAN)
  D03260  Vardenafil hydrochloride hydrate (JAN)  <JP/US>
  D09989  Vardenafil hydrochloride (USP)
  D03217  Avanafil (USAN/INN)  <US>
  Alfuzosin
  D07124  Alfuzosin (INN)
  D01692  Alfuzosin hydrochloride (JAN/USAN)  <US>
  D01965  Silodosin (JP19/INN)  <JP/US>
  D11389  Dutasteride and tamsulosin  <US>
  D03820  Dutasteride (JAN/USP/INN)  <JP/US>
  D12486  Finasteride and tadalafil
  D03671  Deflazacort (USAN/INN)  <US>
  D11000  Vamorolone (USAN/INN)  <US>
  Osilodrostat
  D11061  Osilodrostat (USAN/INN)
  D11062  Osilodrostat phosphate (JAN/USAN)  <JP/US>
  Cinacalcet
  D03504  Cinacalcet (USAN)
  D03505  Cinacalcet hydrochloride (JAN/USAN)  <JP/US>
  D01322  Troleandomycin (USAN/INN); Triacetyloleandomycin (JAN)
  Clarithromycin
  D00276  Clarithromycin (JP19/USP/INN)  <JP/US>
  D07710  Clarithromycin lactobionate
  Ofloxacin
  D00453  Ofloxacin (JP19/USP/INN)  <JP/US>
  D08291  Ofloxacin hydrochloride
  Lefamulin
  D11631  Lefamulin (USAN/INN)
  D11632  Lefamulin acetate (USAN)
  Gepotidacin
  D10878  Gepotidacin (USAN/INN)
  D10879  Gepotidacin mesylate (USAN); Gepotidacin mesilate hydrate (JAN)  <US>
  D00350  Itraconazole (JP19/USP)  <JP/US>
  D00424  Rifabutin (JAN/USP/INN)  <JP/US>
  Bedaquiline
  D09872  Bedaquiline (USAN/INN)
  D09873  Bedaquiline fumarate (JAN/USAN)  <JP/US>
  D09785  Delamanid (JAN/USAN)  <JP>
  Saquinavir
  D00429  Saquinavir (JAN/USP/INN)
  D01160  Saquinavir mesylate (USP); Saquinavir mesilate (JAN)
  Indinavir
  C07051  Indinavir
  D03833  Indinavir (USAN)
  D00897  Indinavir sulfate (USP)
  D02861  Indinavir sulfate ethanolate (JAN)
  Nelfinavir
  D08259  Nelfinavir (INN)
  D00899  Nelfinavir mesylate (USAN/INN); Nelfinavir mesilate (JAN)  <US>
  D00894  Amprenavir (JAN/USAN/INN)
  Fosamprenavir
  D02497  Fosamprenavir (INN)
  D02867  Fosamprenavir calcium hydrate (JAN)
  D03835  Fosamprenavir calcium (USAN)  <US>
  D03837  Fosamprenavir sodium (USAN)
  Darunavir
  D03656  Darunavir (USAN/INN)  <US>
  D06478  Darunavir ethanolate (JAN)  <JP/US>
  D12637  Darunavir hydrate  <US>
  D12752  Darunavir propylene glycolate  <US>
  D12269  Nirmatrelvir and ritonavir  <JP/US>
  D00435  Nevirapine (JAN/USP/INN)  <JP/US>
  D00896  Efavirenz (JAN/USP/INN)  <US>
  D04112  Etravirine (JAN/USAN/INN)  <US>
  Dolutegravir
  D10066  Dolutegravir (USAN)
  D10113  Dolutegravir sodium (JAN/USAN)  <JP/US>
  D09012  Telaprevir (JAN/USAN/INN)
  Daclatasvir
  D10065  Daclatasvir (USAN)
  D10105  Daclatasvir dihydrochloride (USAN); Daclatasvir hydrochloride (JAN)
  D10745  Ombitasvir, paritaprevir and ritonavir
  D10827  Sofosbuvir and velpatasvir  <JP/US>
  D10600  Dolutegravir, abacavir and lamivudine  <JP/US>
  D10753  Atazanavir and cobicistat  <US>
  D06670  Maraviroc (JAN/INN)  <JP/US>
  D04859  Maribavir (JAN/USAN/INN)  <JP/US>
  Cyclophosphamide
  D07760  Cyclophosphamide (INN)
  D00287  Cyclophosphamide (USP); Cyclophosphamide hydrate (JP19)  <JP/US>
  D00343  Ifosfamide (JAN/USP/INN)  <JP/US>
  Vinblastine
  D08675  Vinblastine (INN)
  D01068  Vinblastine sulfate (JP19/USP)  <JP/US>
  Vinorelbine
  D08680  Vinorelbine (INN)
  D01935  Vinorelbine tartrate (USP); Vinorelbine ditartrate (JAN)  <JP/US>
  Docetaxel
  D07866  Docetaxel (JAN/INN)  <JP/US>
  D02165  Docetaxel (USP); Docetaxel hydrate (JP19)  <JP/US>
  Irinotecan
  D08086  Irinotecan (INN)
  D01061  Irinotecan hydrochloride (USP); Irinotecan hydrochloride hydrate (JP19)  <JP/US>
  D10642  Irinotecan sucrosofate (USAN)
  D06199  Trabectedin (JAN/USAN/INN)  <JP/US>
  D04645  Ixabepilone (JAN/USAN/INN)  <US>
  Imatinib
  D08066  Imatinib (INN)
  D01441  Imatinib mesylate (USAN); Imatinib mesilate (JAN)  <JP/US>
  Dasatinib
  D03658  Dasatinib (JAN/INN)  <JP>
  D06414  Dasatinib (USAN); Dasatinib hydrate (JAN)  <JP/US>
  D12609  Dasatinib laurylsulfate (USAN)
  Nilotinib
  D08953  Nilotinib (USAN/INN)  <US>
  D06413  Nilotinib hydrochloride hydrate (JAN)  <JP/US>
  D12444  Nilotinib hydrochloride dihydrate (JAN)  <JP/US>
  D12854  Nilotinib laurylsulfate (USAN)
  D13008  Nilotinib D-tartrate (USAN)  <US>
  D13308  Nilotinib butanedisulfonate (USAN)
  Bosutinib
  D03252  Bosutinib (USAN)  <US>
  D09728  Bosutinib hydrate (JAN)  <JP/US>
  Asciminib
  D11403  Asciminib (USAN/INN)
  D11404  Asciminib hydrochloride (JAN/USAN)  <JP/US>
  Erlotinib
  D07907  Erlotinib (INN)
  D04023  Erlotinib hydrochloride (JAN/USAN)  <JP/US>
  Lazertinib
  D11980  Lazertinib (USAN/INN)
  D12245  Lazertinib mesylate (USAN); Lazertinib mesilate hydrate (JAN)  <JP/US>
  Dabrafenib
  D10064  Dabrafenib (USAN)
  D10104  Dabrafenib mesylate (USAN); Dabrafenib mesilate (JAN)  <JP/US>
  D11053  Encorafenib (JAN/USAN/INN)  <JP/US>
  D09731  Crizotinib (JAN/USAN/INN)  <JP/US>
  Alectinib
  D10542  Alectinib (USAN/INN)
  D10450  Alectinib hydrochloride (JAN)  <JP/US>
  D10866  Brigatinib (JAN/USAN)  <JP/US>
  Selumetinib
  D09666  Selumetinib (USAN/INN)
  D10024  Selumetinib sulfate (JAN/USAN)  <JP/US>
  Ribociclib
  D10883  Ribociclib (USAN/INN)
  D10979  Ribociclib succinate (USAN)  <US>
  D06068  Temsirolimus (JAN/USAN/INN)  <JP/US>
  D02714  Everolimus (JAN/USAN/INN)  <JP/US>
  D00753  Sirolimus (JAN/USAN/INN)  <JP/US>
  Lapatinib
  D08108  Lapatinib (INN)
  D04024  Lapatinib ditosylate (USAN); Lapatinib tosilate hydrate (JAN)  <JP/US>
  Neratinib
  D08950  Neratinib (USAN/INN)
  D10898  Neratinib maleate  <US>
  Fedratinib
  D10630  Fedratinib (USAN/INN)
  D11296  Fedratinib hydrochloride (USAN); Fedratinib hydrochloride hydrate (JAN)  <JP/US>
  D11768  Pacritinib (USAN/INN)  <US>
  Momelotinib
  D10315  Momelotinib (USAN/INN)
  D10358  Momelotinib dihydrochloride (USAN)
  D10889  Momelotinib hydrochloride hydrate (JAN)  <JP/US>
  D03218  Axitinib (JAN/USAN)  <JP/US>
  Tivozanib
  D09683  Tivozanib (USAN/INN)
  D10190  Tivozanib hydrochloride (USAN)  <US>
  D12050  Pirtobrutinib (JAN/USAN)  <JP/US>
  D10927  Erdafitinib (JAN/USAN/INN)  <JP/US>
  D11417  Pemigatinib (JAN/USAN/INN)  <JP/US>
  Sunitinib
  D08552  Sunitinib (INN)
  D06402  Sunitinib malate (JAN/USAN)  <JP/US>
  D06407  Vandetanib (JAN/USAN/INN)  <JP/US>
  Regorafenib
  D10138  Regorafenib (USAN/INN)
  D10137  Regorafenib hydrate (JAN)  <JP/US>
  D05029  Midostaurin (JAN/USAN/INN)  <US>
  Gilteritinib
  D10709  Gilteritinib (USAN/INN)
  D10800  Gilteritinib fumarate (JAN/USAN)  <JP/US>
  D10926  Entrectinib (JAN/USAN/INN)  <JP/US>
  Pexidartinib
  D11270  Pexidartinib (USAN/INN)
  D11271  Pexidartinib hydrochloride (JAN/USAN)  <US>
  Capmatinib
  D10696  Capmatinib (USAN/INN)
  D10891  Capmatinib hydrochloride (USAN); Capmatinib hydrochloride hydrate (JAN)  <JP/US>
  Tepotinib
  D11717  Tepotinib (USAN/INN)
  D11073  Tepotinib hydrochloride (USAN); Tepotinib hydrochloride hydrate (JAN)  <JP/US>
  D11713  Selpercatinib (JAN/USAN/INN)  <JP/US>
  D11454  Repotrectinib (JAN/USAN)  <JP/US>
  D03259  Gemtuzumab ozogamicin (USAN); Gemtuzumab ozogamicin (genetical recombination) (JAN); Gemtuzumab (INN)  <JP/US>
  D10954  Mirvetuximab soravtansine (USAN/INN); Mirvetuximab soravtansine (genetical recombination) (JAN)  <JP/US>
  Panobinostat
  D10319  Panobinostat (USAN/INN)
  D10019  Panobinostat lactate (JAN)
  D08870  Belinostat (USAN/INN)  <US>
  D12483  Olutasidenib (JAN/USAN/INN)  <US>
  D08914  Eribulin mesylate (USAN); Eribulin mesilate (JP19)  <JP/US>
  D11222  Selinexor (USAN/INN)  <US>
  D12301  Adagrasib (USAN/INN)  <US>
  Nirogacestat
  D10960  Nirogacestat (USAN/INN)
  D11453  Nirogacestat hydrobromide (USAN)  <US>
  Tamoxifen
  D08559  Tamoxifen (INN)
  D00966  Tamoxifen citrate (JP19/USP)  <JP/US>
  Toremifene
  D08620  Toremifene (INN)
  D00967  Toremifene citrate (JAN/USAN)  <JP/US>
  D01161  Fulvestrant (JAN/USP/INN)  <JP/US>
  Elacestrant
  D11671  Elacestrant (USAN/INN)
  D11672  Elacestrant hydrochloride (USAN)  <US>
  D10218  Enzalutamide (JAN/USAN)  <JP/US>
  D11040  Apalutamide (JAN/INN)  <JP/US>
  D00964  Letrozole (JAN/USP/INN)  <JP/US>
  D00963  Exemestane (JAN/USP/INN)  <JP/US>
  D09701  Abiraterone acetate (JAN/USP)  <JP/US>
  Leniolisib
  D11158  Leniolisib (USAN/INN)
  D11159  Leniolisib phosphate (JAN/USAN)  <JP/US>
  D11510  Mavorixafor (USAN)  <US>
  D00184  Cyclosporine (USP); Ciclosporin (JP19)  <JP/US>
  Belumosudil
  D11815  Belumosudil (USAN)
  D11816  Belumosudil mesylate (USAN); Belumosudil mesilate (JAN)  <JP/US>
  D12285  Remibrutinib (JAN/USAN/INN)  <JP/US>
  D09033  Voclosporin (JAN/USAN/INN)  <JP/US>
  Siponimod
  D11460  Siponimod (USAN/INN)
  D11072  Siponimod fumarate (USAN); Siponimod fumaric acid (JAN)  <JP/US>
  Etrasimod
  D10930  Etrasimod (USAN)
  D10931  Etrasimod arginine (USAN); Etrasimod L-arginine (JAN)  <JP/US>
  Tofacitinib
  D09970  Tofacitinib (USAN)
  D09783  Tofacitinib citrate (JAN/USAN)  <JP/US>
  Upadacitinib
  D10994  Upadacitinib (USAN/INN)
  D10995  Upadacitinib tartrate (USAN)
  D11048  Upadacitinib hydrate (JAN)  <JP/US>
  Deuruxolitinib
  D11866  Deuruxolitinib (USAN)
  D11867  Deuruxolitinib phosphate (USAN)  <US>
  D11093  Avacopan (JAN/USAN/INN)  <JP/US>
  D00749  Leflunomide (JAN/USP/INN)  <JP/US>
  D08976  Pomalidomide (JAN/USAN/INN)  <JP/US>
  D00969  Meloxicam (JAN/USP/INN)  <JP/US>
  D11576  Naproxen and esomeprazole magnesium  <US>
  D00570  Colchicine (JP19/USP)  <JP/US>
  D11406  Risdiplam (JAN/USAN/INN)  <JP/US>
  D09365  Palovarotene (JAN/USAN/INN)  <JP/US>
  D00542  Halothane (JP19/USP/INN)
  Fentanyl
  D00320  Fentanyl (JAN/USP/INN)  <JP/US>
  D01399  Fentanyl citrate (JP19/USP)  <JP/US>
  D10811  Fentanyl hydrochloride (JAN)
  D03852  Droperidol and fentanyl citrate
  Esketamine
  D07283  Esketamine (USAN/INN)
  D10627  Esketamine hydrochloride (JAN/USAN)  <US>
  Bupivacaine
  D07552  Bupivacaine (USAN/INN)  <US>
  D01450  Bupivacaine hydrochloride (USP); Bupivacaine hydrochloride hydrate (JP19)  <JP/US>
  Ropivacaine
  D08490  Ropivacaine (INN)
  D04048  Ropivacaine hydrochloride (USP); Ropivacaine hydrochloride hydrate (JAN)  <JP/US>
  Levobupivacaine
  D08116  Levobupivacaine (INN)
  D01287  Levobupivacaine hydrochloride (JAN/USAN)  <JP>
  D02740  Lidocaine and prilocaine  <JP/US>
  Oxycodone
  D05312  Oxycodone (USAN/INN)  <US>
  D00847  Oxycodone hydrochloride (USP)  <US>
  D02175  Compound oxycodone (JP19)
  D03783  Oxycodone terephthalate (USP)
  D05462  Oxycodone hydrochloride hydrate (JP19)  <JP>
  Dihydrocodeine
  D07831  Dihydrocodeine (INN)
  D01481  Dihydrocodeine phosphate (JP19)  <JP>
  D03825  Dihydrocodeine bitartrate (USP)
  D07832  Dihydrocodeine thiocyanate
  D08695  dl-Methylephedrine hydrochloride, dihydrocodeine phosphate, diprophylline, diphenhydramine salicylate, acetaminophen and bromovalerylurea  <JP>
  Buprenorphine
  D07132  Buprenorphine (JAN/INN)  <JP/US>
  D00836  Buprenorphine hydrochloride (JP19/USP)  <JP/US>
  D09999  Tramadol hydrochloride and acetaminophen  <JP/US>
  D11573  Oxycodone and ibuprofen
  Tramadol
  D08623  Tramadol (INN)
  D01355  Tramadol hydrochloride (JP19/USP)  <JP/US>
  D00544  Methoxyflurane (USP/INN)
  Dihydroergotamine
  D07837  Dihydroergotamine (INN)
  D02211  Dihydroergotamine mesylate (USP); Dihydroergotamine mesilate (JP19)  <US>
  D07838  Dihydroergotamine tartrate
  Ergotamine
  D07906  Ergotamine (INN)
  D00679  Ergotamine tartrate (JP19/USP)  <US>
  D07585  Isopropylantipyrine, ergotamine tartrate and anhydrous caffeine  <JP>
  Naratriptan
  D08255  Naratriptan (INN)
  D00674  Naratriptan hydrochloride (JAN/USP)  <JP/US>
  Almotriptan
  D02824  Almotriptan (USAN)
  D02825  Almotriptan malate (USP)  <US>
  Eletriptan
  D07887  Eletriptan (INN)
  D01973  Eletriptan hydrobromide (JAN/USAN)  <JP/US>
  D11617  Eletriptan hydrobromide monohydrate
  D10673  Ubrogepant (USAN/INN)  <US>
  Rimegepant
  D10662  Rimegepant (USAN/INN)
  D10663  Rimegepant sulfate (USAN); Rimegepant sulfate hydrate (JAN)  <JP/US>
  Atogepant
  D11313  Atogepant (USAN)  <US>
  D13026  Atogepant hydrate (JAN)  <JP>
  D00539  Ethosuximide (JP19/USP/INN)  <JP/US>
  D00252  Carbamazepine (JP19/USP/INN)  <JP/US>
  D00537  Topiramate (JAN/USP/INN)  <JP/US>
  D05928  Stiripentol (JAN/USAN/INN)  <JP/US>
  D07299  Lacosamide (JAN/USAN/INN)  <JP/US>
  D10915  Cannabidiol (JAN/USAN/INN)  <US>
  D11150  Cenobamate (JAN/USAN/INN)  <JP/US>
  D04300  Ganaxolone (USAN/INN)  <US>
  Selegiline
  D03731  Selegiline (USAN/INN)  <US>
  D00785  Selegiline hydrochloride (JAN/USP)  <JP/US>
  Safinamide
  D10158  Safinamide (USAN/INN)
  D10191  Safinamide mesylate (USAN); Safinamide mesilate (JAN)  <JP/US>
  D04641  Istradefylline (JAN/USAN/INN)  <JP/US>
  Haloperidol
  D00136  Haloperidol (JP19/USP/INN)  <JP/US>
  D01898  Haloperidol decanoate (JAN/USP)  <JP/US>
  D08035  Haloperidol lactate  <US>
  Bromperidol
  D01101  Bromperidol (JAN/USAN/INN)  <JP>
  D02626  Bromperidol decanoate (USAN)
  D04820  Lurasidone hydrochloride (JAN/USAN)  <JP/US>
  D00560  Pimozide (JP19/USP/INN)  <US>
  Loxapine
  D02340  Loxapine (USAN/INN)  <US>
  D00794  Loxapine succinate (USP)  <US>
  D08148  Loxapine hydrochloride
  D00283  Clozapine (JAN/USP/INN)  <JP/US>
  Quetiapine
  D08456  Quetiapine (INN)
  D00458  Quetiapine fumarate (JP19/USP)  <JP/US>
  D00426  Risperidone (JP19/USP/INN)  <JP/US>
  Aripiprazole
  D01164  Aripiprazole (JP19/USP/INN)  <JP/US>
  D10355  Aripiprazole cavoxil (USAN)
  D10364  Aripiprazole lauroxil (USAN)  <US>
  D10516  Aripiprazole hydrate (JAN)  <JP/US>
  D02666  Iloperidone (USAN/INN)  <US>
  Cariprazine
  D09997  Cariprazine (USAN/INN)
  D09876  Cariprazine hydrochloride (JAN/USAN)  <US>
  Brexpiprazole
  D10309  Brexpiprazole (JAN/USAN/INN)  <JP/US>
  D13183  Brexpiprazole fumarate hydrate (JAN)
  D08969  Pimavanserin tartrate (USAN)  <US>
  D00293  Diazepam (JP19/USP/INN)  <JP/US>
  D01253  Clobazam (JAN/USAN/INN)  <JP/US>
  D08283  Nordazepam (INN)
  D01293  Ethyl loflazepate (JP19/INN)  <JP>
  D01514  Etizolam (JP19/INN)  <JP>
  D01316  Mexazolam (JAN/INN)
  D00387  Triazolam (JP19/USP/INN)  <JP/US>
  Midazolam
  D00550  Midazolam (JAN/USP/INN)  <JP/US>
  D00696  Midazolam hydrochloride (USAN)  <US>
  D05028  Midazolam maleate (USAN)
  D01744  Brotizolam (JP19/USAN/INN)  <JP>
  D00457  Quazepam (JAN/USP/INN)  <JP/US>
  D01372  Zopiclone (JP19/INN)  <JP>
  Zolpidem
  D08690  Zolpidem (INN)
  D00706  Zolpidem tartrate (JP19/USP)  <JP/US>
  D00530  Zaleplon (JAN/USP/INN)  <US>
  D02624  Eszopiclone (JAN/USP/INN)  <JP/US>
  D09388  Tasimelteon (USAN/INN)  <US>
  D11022  Lemborexant (JAN/USAN/INN)  <JP/US>
  Imipramine
  D08070  Imipramine (INN)
  D00815  Imipramine hydrochloride (JP19/USP)  <JP/US>
  D08071  Imipramine pamoate (USP)  <US>
  Clomipramine
  D07727  Clomipramine (INN)
  D00811  Clomipramine hydrochloride (JP19/USP)  <JP/US>
  Amitriptyline
  D07448  Amitriptyline (INN)
  D00809  Amitriptyline hydrochloride (JP19/USP)  <JP/US>
  Citalopram
  D07704  Citalopram (USP/INN)
  D00822  Citalopram hydrobromide (USP)  <US>
  D07705  Citalopram hydrochloride
  Sertraline
  D02360  Sertraline (INN)
  D00825  Sertraline hydrochloride (JAN/USP)  <JP/US>
  Escitalopram
  D07913  Escitalopram (INN)
  D02567  Escitalopram oxalate (JAN/USP)  <JP/US>
  Mianserin
  D08216  Mianserin (INN)
  D01358  Mianserin hydrochloride (JAN/USAN)  <JP>
  Trazodone
  D08626  Trazodone (INN)
  D00820  Trazodone hydrochloride (JAN/USP)  <JP/US>
  Mirtazapine
  D00563  Mirtazapine (JAN/USP/INN)  <JP/US>
  D11056  Mirtazapine hydrate (JAN)
  Venlafaxine
  D08670  Venlafaxine (INN)
  D00821  Venlafaxine hydrochloride (JAN/USP)  <JP/US>
  D12403  Venlafaxine besylate monohydrate  <US>
  D04314  Gepirone hydrochloride (USAN)  <US>
  Desvenlafaxine
  D07793  Desvenlafaxine (INN)  <US>
  D02570  Desvenlafaxine succinate (USAN); Desvenlafaxine succinate hydrate (JAN)  <US>
  D11619  Desvenlafaxine succinate anhydrous
  Vilazodone
  D09698  Vilazodone (USAN/INN)
  D09699  Vilazodone hydrochloride (USAN)  <US>
  Vortioxetine
  D10184  Vortioxetine (USAN)
  D10185  Vortioxetine hydrobromide (JAN/USAN)  <JP/US>
  D12544  Vortioxetine hemihydrobromide (USAN)
  D11793  Zuranolone (JAN/USAN/INN)  <JP/US>
  D01832  Modafinil (JAN/USP/INN)  <JP/US>
  D03215  Armodafinil (USAN/INN)  <US>
  Donepezil
  D07869  Donepezil (JAN/INN)  <JP>
  D00670  Donepezil hydrochloride (JP19/USP)  <JP/US>
  Galantamine
  D04292  Galantamine (USAN/INN)
  D02173  Galantamine hydrobromide (JAN/USP)  <JP/US>
  Cevimeline
  D07667  Cevimeline (INN)
  D00661  Cevimeline hydrochloride (USAN); Cevimeline hydrochloride hydrate (JAN)  <JP/US>
  Methadone
  D08195  Methadone (BAN)
  D02102  Methadone hydrochloride (JAN/USP)  <JP/US>
  Levacetylmethadol
  D04716  Levomethadyl acetate (USAN); Levacetylmethadol (INN)
  D00840  Levomethadyl acetate hydrochloride (USAN)
  D08575  Tetrabenazine (JAN/INN)  <JP/US>
  Pitolisant
  D10749  Pitolisant (USAN/INN)
  D11490  Pitolisant hydrochloride (JAN/USAN)  <JP/US>
  Valbenazine
  D10675  Valbenazine (USAN/INN)
  D10999  Valbenazine tosylate (USAN); Valbenazine tosilate (JAN)  <JP/US>
  Hydroxychloroquine
  D08050  Hydroxychloroquine (INN)
  D02114  Hydroxychloroquine sulfate (JAN/USP)  <JP/US>
  Quinine
  D08460  Quinine (BAN)
  D01663  Quinine ethylcarbonate (JP19)
  D02261  Quinine hydrochloride hydrate (JP19)
  D02262  Quinine sulfate (USP); Quinine sulfate hydrate (JP19)  <US>
  D05681  Quinine ascorbate (USAN)
  D08461  Quinine dihydrochloride
  D11252  Fexinidazole (USAN/INN)  <US>
  D00471  Praziquantel (JAN/USP/INN)  <JP/US>
  Flunisolide
  C07005  Flunisolide
  D00324  Flunisolide (JAN/USP)  <US>
  D04214  Flunisolide acetate (USAN)
  D01703  Ciclesonide (JAN/USAN/INN)  <JP/US>
  D08699  Salmeterol xinafoate and fluticasone propionate  <JP/US>
  Salmeterol
  D05792  Salmeterol (USAN/INN)
  D00687  Salmeterol xinafoate (JAN/USP)  <JP/US>
  Procaterol
  D08424  Procaterol (INN)
  D02404  Procaterol hydrochloride (USAN)
  D05366  Procaterol hydrochloride hydrate (JP19)  <JP>
  Indacaterol
  D09318  Indacaterol (USAN/INN)
  D09319  Indacaterol maleate (JAN/USAN)  <JP>
  D11009  Indacaterol acetate (JAN)
  D09595  Budesonide and formoterol fumarate dihydrate  <JP/US>
  D10501  Fluticasone furoate and vilanterol trifenatate  <JP/US>
  D10506  Fluticasone propionate and formoterol fumarate hydrate  <JP>
  D10533  Umeclidinium bromide and vilanterol  <JP/US>
  D10505  Glycopyrronium bromide and indacaterol maleate  <JP>
  Pranlukast
  D08408  Pranlukast (INN)
  D02732  Pranlukast hydrate (JP19)  <JP>
  Montelukast
  D08229  Montelukast (INN)
  D00529  Montelukast sodium (JP19/USP)  <JP/US>
  Ethylmorphine
  D07929  Ethylmorphine (BAN)
  D02205  Ethylmorphine hydrochloride hydrate (JP19)
  Hydrocodone
  D08045  Hydrocodone (INN)
  D03725  Hydrocodone bitartrate (USP)  <US>
  D04461  Hydrocodone polistirex (USAN)
  D08046  Hydrocodone hydrochloride
  Codeine
  C06174  Codeine
  D00195  Codeine (USP)
  D02101  Codeine phosphate (USP); Codeine phosphate hydrate (JP19)  <JP>
  D03579  Codeine polistirex (USAN)
  D03580  Codeine sulfate (USP)  <US>
  D07740  Codeine hydrochloride
  D12312  Codeine phosphate and chlorpheniramine maleate  <US>
  D04340  Dextromethorphan hydrobromide and potassium cresolsulfonate  <JP>
  D04313  Dihydrocodeine phosphate, dl-methylephedrine hydrochloride and Chlorpheniramine maleate  <JP>
  D04447  Betamethasone and d-chlorpheniramine maleate  <JP>
  D12313  Chlorpheniramine polistirex and codeine polistirex
  Levocetirizine
  D07402  Levocetirizine (USAN/INN)
  D08118  Levocetirizine dihydrochloride (USP); Levocetirizine hydrochloride (JAN)  <JP/US>
  D00364  Loratadine (JAN/USP/INN)  <JP/US>
  D01478  Ebastine (JP19/USAN/INN)  <JP>
  Rupatadine
  D07407  Rupatadine (USAN/INN)
  D08497  Rupatadine fumarate (JAN/USAN)  <JP>
  Doxapram
  D07873  Doxapram (INN)
  D01872  Doxapram hydrochloride (USP); Doxapram hydrochloride hydrate (JP19)  <JP/US>
  Dorzolamide
  D07871  Dorzolamide (INN)
  D00653  Dorzolamide hydrochloride (JP19/USP)  <JP/US>
  D10512  Brinzolamide and timolol maleate  <JP>
  D08493  Dorzolamide hydrochloride and timolol maleate (JP19)  <JP/US>
  D06405  Nalfurafine hydrochloride (JAN/USAN)  <JP>
  Rilmazafone
  D08481  Rilmazafone (INN)
  D01564  Rilmazafone hydrochloride hydrate (JP19)  <JP>
  Sarpogrelate
  D08508  Sarpogrelate (INN)
  D01624  Sarpogrelate hydrochloride (JP19)  <JP>
  Paclitaxel
  D00491  Paclitaxel (JAN/USP/INN)  <JP/US>
  D05333  Paclitaxel poliglumex (USAN/INN)
  Brepocitinib
  D11537  Brepocitinib (USAN)
  D11538  Brepocitinib tosylate (USAN)  <US>
  Imlunestrant
  D12216  Imlunestrant (USAN)
  D12217  Imlunestrant tosylate (USAN); Imlunestrant tosilate (JAN)  <JP/US>
  Orforglipron
  D12536  Orforglipron (USAN)
  D12529  Orforglipron calcium (JAN/USAN)  <US>
  Zilurgisertib
  D12547  Zilurgisertib (USAN/INN)
  D12548  Zilurgisertib fumarate (USAN)  <US>
  D01098  Maxacalcitol (JAN/USAN/INN)  <JP>
  D01145  Azelnidipine (JP19/INN)  <JP>
  D01176  Blonanserin (JP19/INN)  <JP>
  D01418  Tamibarotene (JAN/USAN/INN)  <JP>
  D01468  Nemonapride (JAN/INN)  <JP>
  D04052  Epinephrine and lidocaine hydrochloride  <JP/US>
  D04446  Betamethasone acetate and betamethasone sodium phosphate  <JP/US>
  D04813  Lidocaine hydrochloride and epinephrine bitartrate  <JP/US>
  D08856  Anamorelin hydrochloride (JAN/USAN)  <JP>
  D09594  Olmesartan medoxomil and azelnidipine  <JP>
  D10524  Azilsartan and amlodipine besilate  <JP>
  D10525  Valsartan and cilnidipine  <JP>
  D10897  Teneligliptin and canagliflozin  <JP>
  D11314  Difamilast (JAN/USAN)  <JP/US>
  D12611  Vornorexant hydrate (JAN)  <JP>
  D12628  Vepdegestrant (JAN/USAN/INN)  <US>
  D13223  Oveporexton (JAN/USAN/INN)  <JP>
  Dordaviprone
  D12733  Dordaviprone (USAN/INN)
  D12734  Dordaviprone hydrochloride (JAN/USAN)  <JP/US>
  Brensocatib
  D12120  Brensocatib (USAN/INN)
  D12746  Brensocatib hydrate (JAN)  <JP/US>
  D11628  Benzhydrocodone and acetaminophen  <US>
  D11656  Azelastine hydrochloride and fluticasone propionate  <US>
  D11706  Omeprazole and sodium bicarbonate  <US>
  D11851  Butalbital, acetaminophen, caffeine and codeine phosphate  <US>
  D11860  Butalbital, aspirin, caffeine and codeine  <US>
  D12130  Drospirenone, ethinyl estradiol and levomefolate calcium  <US>
  D12497  Drospirenone and estradiol  <US>
  D12756  Vonoprazan and amoxicillin  <US>
  D13120  Avutometinib and defactinib  <US>
  D13099  Milsaperidone (USAN)  <US>
  Benzhydrocodone
  D10612  Benzhydrocodone (USAN/INN)
  D10692  Benzhydrocodone hydrochloride (USAN)
  Dihydroergotoxine
  D07839  Dihydroergotoxine
  D02268  Ergoloid mesylates (USP); Dihydroergotoxine mesilate (JP19)
  D01562  Aranidipine (JAN/INN)
  D01855  Mozavaptane hydrochloride (JAN)
  D04338  Dihydrocodeine phosphate, ephedrine hydrochloride and ammmonium chloride
  D08697  Platycodon fluidextract, glycyrrhiza extract, plantago herb extract, peony root extract and dihydrocodeine phosphate
  D11553  Lidocaine and tetracaine  <US>
  D11616  Aspirin and omeprazole
